A KEGG ortholog group

## Functional classification
  KEGG Orthology (KO) > Brite Hierarchies > Protein families: metabolism > Polyketide biosynthesis proteins
  Polyketide biosynthesis proteins > Polyketide synthase (PKS) > PKS-NRPS hybrid > Fungal type (iterative)

This ortholog is hybrid polyketide synthase / nonribosomal peptide synthetase ACE1.
KEGG ortholog K15394
Symbol: ACE1

## References
  Khaldi N et al. Evidence for horizontal transfer of a secondary metabolite gene cluster between fungi. Genome Biol 9:R18 (2008) PMID:18218086
  Collemare J et al. Magnaporthe grisea avirulence gene ACE1 belongs to an infection-specific gene cluster involved in secondary metabolism. New Phytol 179:196-208 (2008) PMID:18433432
